cyp24a1, cytochrome P450, family 24, subfamily A, polypeptide 1 (Danio rerio)
============================================================

Lipid-related gene in the LIPID MAPS Proteome Database (LMP012300). Gene ID 100004700. UniProt A3KNB0.

Synonyms: cyp24a1l
GO function: heme binding (IEA); iron ion binding (IEA); monooxygenase activity (IEA); oxidoreductase activity, acting on paired donors, with incorporation or reduction of molecular oxygen (IEA)
Domains: Cytochrome P450; Cytochrome P450, E-class, group I; Cytochrome P450, conserved site